Pathway figure: Ethylmalonyl-CoA pathway in M
Paper: Metabolic engineering of Methylobacterium extorquens AM1 for 1-butanol production. Bo Hu, et al. Biotechnol Biofuels. 2014;7:156. PMC4207312, F1
Automatic matches of the figure's words to Homo sapiens gene names (unchecked): TECR, C1S, C2, C1QA, C1QC, C1QB, C1R

Caption: Ethylmalonyl-CoA pathway in M. extorquens showing intermediates for 1-butanol production. PhaA, β-ketothiolase; PhaB, acetoacetyl-CoA reductase; CroR, crotonase; Ccr, crotonyl-CoA carboxylase/reductase; Ter, trans-2-enoyl-CoA reductase; AdhE2, bifunctional aldehyde/alcohol dehydrogenase. Gray lines represent methylotrophic pathways used exclusively in C1 assimilation. Dashed lines represent the heterologous pathway for 1-butanol production.
